Schematic diagram summarizing the regulatory role of the Id1/IGF2/VEGF/VEGFR pathway in esophageal squamous cell carcinoma (ESCC) progression
New incriminating evidence against IGF2. Wen Ding, et al. Transl Cancer Res. 2017 Aug;6(Suppl 6):S949-S952. PMC6320226, F1

Schematic diagram summarizing the regulatory role of the Id1/IGF2/VEGF/VEGFR pathway in esophageal squamous cell carcinoma (ESCC) progression. In the tumor microenvironment, IGF2 secreted by Id1-expressing cancer cells activates adjacent fibroblasts to become αSMA+ myofibroblasts, and to reduce expression of p53 causing reduction in miR-29c expression and subsequent de-repression of VEGF. In the tumor macro environment, VEGF secreted from the activated fibroblasts travels through the blood to the bone marrow instigating VEGFR+ bone marrow cells to migrate to the lung where CXCL5 expression attracts the invading cancer cells.

Text mining of the figure suggests these Homo sapiens genes: IGF2, ID1, CXCL5
